# centrosomal protein CEP128
KEGG ortholog K16460
Symbol: CEP128

## Functional classification
KEGG Orthology (KO) > Brite Hierarchies > Protein families: genetic information processing > Chromosome and associated proteins
Chromosome and associated proteins > Eukaryotic type > Centrosome formation proteins > Centriole proteins

## Genes in model organisms
Homo sapiens (human): CEP128
Mus musculus (house mouse): Cep128
Danio rerio (zebrafish): cep128

## References
Jakobsen L et al. Novel asymmetrically localizing components of human centrosomes identified by complementary proteomics methods. EMBO J 30:1520-35 (2011) PMID:21399614
